Pathway: protein lipoylation via endogenous pathway
Organism: Coxiella burnetii (strain RSA 493 / Nine Mile phase I)

Class: Protein modification

Sub-pathway: protein N(6)-(lipoyl)lysine from octanoyl-[acyl-carrier-protein]
Step 1 of 2: Octanoyltransferase, gene lipB (CBU_1265), UniProt Q83C64, EC 2.3.1.181
  octanoyl-[ACP] + L-lysyl-[protein] = N(6)-octanoyl-L-lysyl-[protein] + holo-[ACP] + H(+) [RHEA:17665]
  Location: Cytoplasm
  Function: Catalyzes the transfer of endogenously produced octanoic acid from octanoyl-acyl-carrier-protein onto the lipoyl domains of lipoate-dependent enzymes. Lipoyl-ACP can also act as a substrate although octanoyl-ACP is likely to be the physiological substrate.
  Evidence for the pathway: by sequence model
Step 2 of 2: Lipoyl synthase, gene lipA (CBU_1266), UniProt Q83C63, EC 2.8.1.8
  [[Fe-S] cluster scaffold protein carrying a second [4Fe-4S](2+) cluster] + N(6)-octanoyl-L-lysyl-[protein] + 2 oxidized [2Fe-2S]-[ferredoxin] + 2 S-adenosyl-L-methionine + 4 H(+) = [[Fe-S] cluster scaffold protein] + N(6)-[(R)-dihydrolipoyl]-L-lysyl-[protein] + 4 Fe(3+) + 2 hydrogen sulfide + 2 5'-deoxyadenosine + 2 L-methionine + 2 reduced [2Fe-2S]-[ferredoxin] [RHEA:16585]
  Cofactors: [4Fe-4S] cluster
  Location: Cytoplasm
  Function: Catalyzes the radical-mediated insertion of two sulfur atoms into the C-6 and C-8 positions of the octanoyl moiety bound to the lipoyl domains of lipoate-dependent enzymes, thereby converting the octanoylated domains into lipoylated derivatives.
  Evidence for the pathway: by sequence model
